MNXR170144: reaction in the MetaNetX namespace

Reaction: 2 reduced [adrenodoxin] (MNXM1091352) + cholestanol (MNXM731143) + O2 (MNXM735438) = 2 oxidized [adrenodoxin] (MNXM1091353) + (25R)-26-hydroxycholestanol (MNXM745337) + H2O (WATER)
Not balanced or not checked.
Compounds:
- reduced [adrenodoxin] (MNXM1091352; rheaG:9998)
- cholestanol (MNXM731143; chebi:86570), C27H48O, charge 0, SMILES CC(C)CCC[C@@H](C)[C@H]1CC[C@H]2[C@@H]3CC[C@H]4C[C@@H](O)CC[C@]4(C)[C@H]3CC[C@]12C
- O2 (MNXM735438; chebi:15379), O2, charge 0, SMILES O=O
- oxidized [adrenodoxin] (MNXM1091353; rheaG:9999)
- (25R)-26-hydroxycholestanol (MNXM745337; chebi:137688), C27H48O2, charge 0, SMILES C[C@@H](CO)CCC[C@@H](C)[C@H]1CC[C@H]2[C@@H]3CC[C@H]4C[C@@H](O)CC[C@]4(C)[C@H]3CC[C@]12C
- H2O (WATER; mnx:WATER), H2O, charge 0, SMILES [H]O[H]

The same reaction in each source database:
- Rhea 53812: cholestanol + 2 reduced [adrenodoxin] + O2 + 2 H(+) = (25R)-26-hydroxycholestanol + 2 oxidized [adrenodoxin] + H2O
